Organism: Bacillus mycoides (strain KBAB4) (Bacillus weihenstephanensis)

Member: D-alanine--D-alanyl carrier protein ligase, gene dltA (BcerKBAB4_1294), UniProt A9VKV6, EC 6.2.1.54
  holo-[D-alanyl-carrier protein] + D-alanine + ATP = D-alanyl-[D-alanyl-carrier protein] + AMP + diphosphate [RHEA:55132]
  Location: Cytoplasm
  Function: Catalyzes the first step in the D-alanylation of lipoteichoic acid (LTA), the activation of D-alanine and its transfer onto the D-alanyl carrier protein (Dcp) DltC. In an ATP-dependent two-step reaction, forms a high energy D-alanyl-AMP intermediate, followed by transfer of the D-alanyl residue as a thiol ester to the phosphopantheinyl prosthetic group of the Dcp. D-alanylation of LTA plays an important role in modulating the properties of the cell wall in Gram-positive bacteria, influencing the net charge of the cell wall.
  Evidence for the pathway: by sequence model
Member: D-alanyl carrier protein, gene dltC (BcerKBAB4_1292), UniProt A9VKV4
  Location: Cytoplasm
  Function: Carrier protein involved in the D-alanylation of lipoteichoic acid (LTA). The loading of thioester-linked D-alanine onto DltC is catalyzed by D-alanine--D-alanyl carrier protein ligase DltA. The DltC-carried D-alanyl group is further transferred to cell membrane phosphatidylglycerol (PG) by forming an ester bond, probably catalyzed by DltD. D-alanylation of LTA plays an important role in modulating the properties of the cell wall in Gram-positive bacteria, influencing the net charge of the cell wall.
  Evidence for the pathway: by sequence model

Pathway: lipoteichoic acid biosynthesis (cell wall biogenesis) in Bacillus mycoides (strain KBAB4) (Bacillus weihenstephanensis).
